Drug: Pirisudanol (INN)
KEGG drug D07347

Properties
  Formula: C16H24N2O6
  Exact mass: 340.1634
  Mol weight: 340.37

Efficacy
  Nootropic

Classification
  Anatomical Therapeutic Chemical (ATC) classification > N NERVOUS SYSTEM > N06 PSYCHOANALEPTICS > N06B PSYCHOSTIMULANTS, AGENTS USED FOR ADHD AND NOOTROPICS > N06BX Other psychostimulants and nootropics > N06BX08 Pirisudanol

Comment
  ATC code: N06BX08
  Chemical structure group: DG00979

Cross-references
  CAS: 33605-94-6
  PubChem: 51091684
  LigandBox: D07347
  NIKKAJI: J20.395E
